Drug: Prazarelix acetate (USAN)
KEGG drug D05599

Properties:
Formula: C80H102ClN23O12. (C2H4O2)x

Efficacy:
Antineoplastic, Gonadotropin-releasing hormone receptor antagonist

Targets:
GNRHR

Pathways of the targets:
Neuroactive ligand-receptor interaction (hsa04080)
GnRH signaling pathway (hsa04912)

Classification:
Target-based classification of drugs > G Protein-coupled receptors > Rhodopsin family > Gonadotropin-releasing hormone > GNRHR

Comment:
pituitary hormone-release inhibiting peptide
Treatment of uterine fibroids, endometriosis, and prostate cancer

Cross-references:
CAS: 134485-10-2
PubChem: 47207262
